Drug: Dobutamine hydrochloride (JP19/USP)
KEGG drug D00632
Also called: Dobutrex (TN)

Properties
Formula: C18H23NO3. HCl
Exact mass: 337.1445
Mol weight: 337.84

Efficacy
Cardiotonic, beta1-Adrenergic receptor agonist

Targets
ADRB1

Pathways of the targets
Calcium signaling pathway (hsa04020)
cGMP-PKG signaling pathway (hsa04022)
cAMP signaling pathway (hsa04024)
Neuroactive ligand-receptor interaction (hsa04080)
Adrenergic signaling in cardiomyocytes (hsa04261)

Interactions
Drug interaction

Class
Cardiovascular agent
DG01703  Cardiotonic
DG01699  Catecholamine cardiotonic
DG01456  Adrenergic receptor agonist
DG01455  beta-Adrenergic receptor agonist
DG01451  beta1-Adrenergic receptor agonist
DG01951  Catecholamine adrenergic receptor agonist

Classification
Anatomical Therapeutic Chemical (ATC) classification > C CARDIOVASCULAR SYSTEM > C01 CARDIAC THERAPY > C01C CARDIAC STIMULANTS EXCL. CARDIAC GLYCOSIDES > C01CA Adrenergic and dopaminergic agents > C01CA07 Dobutamine
Therapeutic category of drugs in Japan > 2  Agents affecting individual organs > 21  Cardiovascular agents > 211  Cardiotonics > 2119  Others
Therapeutic category of drugs in Japan > 7  Agents not mainly for therapeutic purpose > 79  Other agents not mainly for therapeutic purpose > 799  Miscellaneous > 7990  Miscellaneous
Drug groups > Cardiovascular agent > DG01703  Cardiotonic > DG01699  Catecholamine cardiotonic > DG00216  Dobutamine
Drug groups > Cardiovascular agent > DG01456  Adrenergic receptor agonist > DG01455  beta-Adrenergic receptor agonist > DG01451  beta1-Adrenergic receptor agonist > DG00216  Dobutamine
Drug groups > Cardiovascular agent > DG01951  Catecholamine adrenergic receptor agonist > DG00216  Dobutamine
Target-based classification of drugs > G Protein-coupled receptors > Rhodopsin family > Adrenaline > ADRB1
Drugs listed in the Japanese Pharmacopoeia > Chemicals

Comment
Catecholamine derivative
Therapeutic category: 2119 7990
ATC code: C01CA07
Chemical structure group: DG00216
Product (DG00216): D00632<JP/US>

Cross-references
CAS: 49745-95-1
PubChem: 7847698
ChEBI: 4671
LigandBox: D00632
J-GLOBAL: J550.742A
